Data on one enzyme class from the literature (BRENDA)
Natural substrates and products in Oryctolagus cuniculus: epsilon-(gamma-L-glutamyl)-L-lysine -> L-lysine + 5-oxo-L-proline [Fink 1980]
Substrates and products in Oryctolagus cuniculus: L-gamma-glutamyl-(2S)-2-methylbutylamine -> (2S)-2-methylbutylamine + 5-oxo-L-proline [Bowser 2013]; L-gamma-glutamyl-2-methylbutylamine -> 2-methylbutylamine + 5-oxo-L-proline [Bowser 2013]; L-gamma-glutamyl-beta-alanine -> beta-alanine + 5-oxo-L-proline [Bowser 2013]; L-gamma-glutamyl-n-butylamine -> n-butylamine + 5-oxo-L-proline [Bowser 2013, Fink 1980]; L-gamma-glutamyl-n-propylamine -> n-propylamine + 5-oxo-L-proline [Bowser 2013]; L-gamma-glutamylbenzylamine -> benzylamine + 5-oxo-L-proline [Bowser 2013]; L-gamma-glutamylcyclopentylamine -> cyclopentylamine + 5-oxo-L-proline [Bowser 2013]; L-gamma-glutamylneohexylamine -> neohexylamine + 5-oxo-L-proline [Bowser 2013]; introduction of a methyl or carboxylate group on the carbon adjacent to the side-chain amide nitrogen in L-gamma-glutamylamine substrates results in a dramatic decrease in activity [Bowser 2013]; Nepsilon-(L-gamma-glutamyl)-D-lysine -> D-lysine + 5-oxo-L-proline [Bowser 2013]; Nepsilon-(L-gamma-glutamyl)-L-lysine -> L-lysine + 5-oxo-L-proline [Bowser 2013]; S-(cyclohexylamine)-L-cysteine -> ? [Bowser 2013]; S-(n-butylcarbamyl)-L-cysteine -> ? [Bowser 2013]; epsilon-(gamma-L-glutamyl)-L-lysine -> L-lysine + 5-oxo-L-proline [Fink 1981]; L-gamma-glutamylputrescine -> putrescine + 5-oxo-L-proline [Fink 1981, Fink 1980]; L-gamma-glutamylspermidine -> spermidine + 5-oxo-L-proline [Fink 1981]; enzyme does not act on most gamma-glutamyl-alpha-amino acids, nor is it active toward the epsilon-lysyl derivatives of L-aspartic acid or D-glutamic acid or on derivatives of epsilon-(L-gamma-glutamyl)-L-lysine in which the alpha-amino or the alpha-carboxyl function of the glutamyl moiety is blocked [Fink 1981]; alpha-N-acetyl-epsilon-(L-gamma-glutamyl)-L-lysine methyl ester -> alpha-N-acetyl-L-lysine + 5-oxo-L-proline [Fink 1980]; epsilon-(gamma-L-glutamyl)-D-lysine -> D-lysine + 5-oxo-L-proline [Fink 1980]; no activity toward alpha-(gamma-L-glutamyl)-L-amino acids or on epsilon-(D-gamma-glutamyl)-L-lysine, epsilon-(L-beta-aspartyl)-L-lysine, epsilon-(D,L-beta-aminoglutaryl)-L-lysine, L-glutamine, alpha-N-acetyl-epsilon-[L-alpha-glutamylglycine]-L-lysine methyl ester, alpha-N-acetyl-epsilon-(gamma-L-alpha-glutamyl-L-valine ethyl ester)-L-lysine methyl ester, N-[gamma-(L-alpha-glutamylglycylglycylglycine)]isobutylamine, epsilon-acetyl-L-lysine, epsilon-formyl-L-lysine, and L-gamma-glutamyl-p-nitroanilide [Fink 1980]
KM in Oryctolagus cuniculus: 0.084 mM for L-gamma-glutamylcyclopentylamine (pH not specified in the publication, temperature not specified in the publication) [Bowser 2013]; 0.091 mM for S-(n-butylcarbamyl)-L-cysteine (pH not specified in the publication, temperature not specified in the publication) [Bowser 2013]; 0.12 mM for L-gamma-glutamylneohexylamine (pH not specified in the publication, temperature not specified in the publication) [Bowser 2013]; 0.19 mM for S-(cyclohexylamine)-L-cysteine (pH not specified in the publication, temperature not specified in the publication) [Bowser 2013]; 0.25 mM for L-gamma-glutamyl-n-butylamine (pH not specified in the publication, temperature not specified in the publication) [Bowser 2013]; 0.26 mM for Nepsilon-(L-gamma-glutamyl)-L-lysine (pH not specified in the publication, temperature not specified in the publication) [Bowser 2013]; 0.27 mM for Nepsilon-(L-gamma-glutamyl)-D-lysine (pH not specified in the publication, temperature not specified in the publication) [Bowser 2013]; 0.32 mM for L-gamma-glutamyl-n-propylamine (pH not specified in the publication, temperature not specified in the publication) [Bowser 2013]; 0.38 mM for L-gamma-glutamyl-(2S)-2-methylbutylamine (pH not specified in the publication, temperature not specified in the publication) [Bowser 2013]; 0.38 mM for L-gamma-glutamyl-2-methylbutylamine (pH not specified in the publication, temperature not specified in the publication) [Bowser 2013]; 0.56 mM for L-gamma-glutamylbenzylamine (pH not specified in the publication, temperature not specified in the publication) [Bowser 2013]; 0.91 mM for L-gamma-glutamyl-beta-alanine (pH not specified in the publication, temperature not specified in the publication) [Bowser 2013]; 0.23 mM for epsilon-(gamma-L-glutamyl)-L-lysine (pH 7.5, 37°C) [Fink 1980]
kcat in Oryctolagus cuniculus: 0.076 s-1 for L-gamma-glutamylcyclopentylamine (pH not specified in the publication, temperature not specified in the publication) [Bowser 2013]; 0.18 s-1 for L-gamma-glutamyl-beta-alanine (pH not specified in the publication, temperature not specified in the publication) [Bowser 2013]; 0.18 s-1 for L-gamma-glutamylneohexylamine (pH not specified in the publication, temperature not specified in the publication) [Bowser 2013]; 0.19 s-1 for L-gamma-glutamyl-2-methylbutylamine (pH not specified in the publication, temperature not specified in the publication) [Bowser 2013]; 0.2 s-1 for Nepsilon-(L-gamma-glutamyl)-L-lysine (pH not specified in the publication, temperature not specified in the publication) [Bowser 2013]; 0.21 s-1 for L-gamma-glutamyl-n-butylamine (pH not specified in the publication, temperature not specified in the publication) [Bowser 2013]; 0.21 s-1 for L-gamma-glutamyl-(2S)-2-methylbutylamine (pH not specified in the publication, temperature not specified in the publication) [Bowser 2013]; 0.23 s-1 for L-gamma-glutamyl-n-propylamine (pH not specified in the publication, temperature not specified in the publication) [Bowser 2013]; 0.25 s-1 for Nepsilon-(L-gamma-glutamyl)-D-lysine (pH not specified in the publication, temperature not specified in the publication) [Bowser 2013]; 0.26 s-1 for S-(cyclohexylamine)-L-cysteine (pH not specified in the publication, temperature not specified in the publication) [Bowser 2013]; 0.27 s-1 for S-(n-butylcarbamyl)-L-cysteine (pH not specified in the publication, temperature not specified in the publication) [Bowser 2013]; 0.4 s-1 for L-gamma-glutamylbenzylamine (pH not specified in the publication, temperature not specified in the publication) [Bowser 2013]
kcat/KM in Oryctolagus cuniculus: 0.19 mM-1 s-1 for L-gamma-glutamyl-beta-alanine (pH not specified in the publication, temperature not specified in the publication) [Bowser 2013]; 0.51 mM-1 s-1 for L-gamma-glutamyl-2-methylbutylamine (pH not specified in the publication, temperature not specified in the publication) [Bowser 2013]; 0.55 mM-1 s-1 for L-gamma-glutamyl-(2S)-2-methylbutylamine (pH not specified in the publication, temperature not specified in the publication) [Bowser 2013]; 0.71 mM-1 s-1 for L-gamma-glutamylbenzylamine (pH not specified in the publication, temperature not specified in the publication) [Bowser 2013]; 0.72 mM-1 s-1 for L-gamma-glutamyl-n-propylamine (pH not specified in the publication, temperature not specified in the publication) [Bowser 2013]; 0.78 mM-1 s-1 for Nepsilon-(L-gamma-glutamyl)-L-lysine (pH not specified in the publication, temperature not specified in the publication) [Bowser 2013]; 0.83 mM-1 s-1 for L-gamma-glutamyl-n-butylamine (pH not specified in the publication, temperature not specified in the publication) [Bowser 2013]; 0.9 mM-1 s-1 for L-gamma-glutamylcyclopentylamine (pH not specified in the publication, temperature not specified in the publication) [Bowser 2013]; 0.92 mM-1 s-1 for Nepsilon-(L-gamma-glutamyl)-D-lysine (pH not specified in the publication, temperature not specified in the publication) [Bowser 2013]; 1.45 mM-1 s-1 for L-gamma-glutamylneohexylamine (pH not specified in the publication, temperature not specified in the publication) [Bowser 2013]; 1.5 mM-1 s-1 for S-(cyclohexylamine)-L-cysteine (pH not specified in the publication, temperature not specified in the publication) [Bowser 2013]; 2.8 mM-1 s-1 for S-(n-butylcarbamyl)-L-cysteine (pH not specified in the publication, temperature not specified in the publication) [Bowser 2013]
Source tissue in Oryctolagus cuniculus: kidney [Bowser 2013, Fink 1980]
pH range in Oryctolagus cuniculus: 6.8-8.5 [Fink 1980]
Purification in Oryctolagus cuniculus: partial [Fink 1980]
Substrates and products in Glycine max: gamma-glutamyldansylcadaverine -> dansylcadaverine + 5-oxo-L-proline [Kang 1998]; L-gamma-glutamyldansylcadaverine -> dansylcadaverine + 5-oxo-L-proline [Kang 1997]
Inhibitors (-) in Glycine max: 4-chloromercuribenzoate (substantial inhibition) [Kang 1998]; Cu2+ (partial inhibition) [Kang 1998, Kang 1997]; no inhibition by other modification reagents or other divalent cations [Kang 1998]; p-chloromercuribenzoate (strong inhibition) [Kang 1997]
KM in Glycine max: 0.011 mM for gamma-glutamyldansylcadaverine (pH not specified in the publication, temperature not specified in the publication) [Kang 1998]; 0.011 mM for L-gamma-glutamyldansylcadaverine (pH 8.6, pH not specified in the publication, temperature not specified in the publication) [Kang 1997]
Source tissue in Glycine max: seed (protein is already present at the dormant stage and gradually activated during germination in soybean seeds) [Kang 1997]
Subunits in Glycine max: monomer (1 * 27000, SDS-PAGE) [Kang 1998, Kang 1997]
Molecular weight in Glycine max: 27000 Da (gel filtration) [Kang 1998, Kang 1997]
pH optimum in Glycine max: 8.6 [Kang 1998, Kang 1997]
Substrates and products in Homo sapiens: epsilon-(gamma-L-glutamyl)-L-lysine -> L-lysine + 5-oxo-L-proline [Oakley 2010]; no substrates: L-gamma-glutamyl-alpha-amino acid substrates such as L-gamma-glutamyl-L-alpha-cysteine and L-gamma-glutamyl-L-alpha-alanine [Oakley 2010]
Variants in Homo sapiens: E82A (no catalytic activity) [Oakley 2010]; E82A (enzyme is unstable and readily precipitates) [Oakley 2010]; E82Q (no catalytic activity) [Oakley 2010]
Subunits in Homo sapiens: monomer (1 * 17327, calculated, 1 * 17300, SDS-PAGE) [Oakley 2010]
Molecular weight in Homo sapiens: 18000 Da (gel fitlration) [Oakley 2010]
Crystal structure in Homo sapiens: structure of GGACT in complex with the reaction product 5-oxoproline [Oakley 2010]
Cloning in Homo sapiens: expression in Escherichia coli [Oakley 2010]
Application in Bos taurus: analysis (endpoint-assay, L-lysine is converted to alpha-keto epsilon-aminocaproate semicarbazone in the presence of semicarbazide, excess L-lysine alpha-oxidase, and catalase) [Danson 2002]

Enzyme: EC 4.3.2.8: gamma-glutamylamine cyclotransferase.
Protein in Oryctolagus cuniculus: studied in [Bowser 2013, Fink 1981, Fink 1980]
Names used in Oryctolagus cuniculus: GGACT [Bowser 2013, Fink 1980]
Protein in Glycine max: studied in [Kang 1998, Kang 1997]
Protein in Homo sapiens: GGACT (Q9BVM4) [Oakley 2010]
Protein in Bos taurus: GGACT (Q0VFX9) [Danson 2002]

References:
[Bowser 2013] Bowser, T.E.; Trawick, M.L. Probing the specificity of gamma-glutamylamine cyclotransferase an enzyme involved in the metabolism of transglutaminase-catalyzed protein crosslinks (2013), Amino Acids, 44, 143-150 .
[Danson 2002] Danson, J.W.; Trawick, M.L.; Cooper, A.J. Spectrophotometric assays for L-lysine alpha-oxidase and gamma-glutamylamine cyclotransferase (2002), Anal. Biochem., 303, 120-130 .
[Kang 1998] Kang, H.; Lee, S.G.; Cho, Y.D. Identification of glycinin in vivo as a polyamine-conjugated protein via a gamma-glutamyl linkage (1998), Biochem. J., 332, 467-473 .
[Kang 1997] Kang, H.; Park, S.; Cho, Y. Identification of gamma-glutamylamine cyclotransferase, as the preform enzyme at the dormant stage, from soybean (Glycine max) seeds (1997), J. Biochem. Mol. Biol., 30, 438-442 .
[Oakley 2010] Oakley, A.J.; Coggan, M.; Board, P.G. Identification and characterization of gamma-glutamylamine cyclotransferase, an enzyme responsible for gamma-glutamyl-epsilon-lysine catabolism (2010), J. Biol. Chem., 285, 9642-9648 .
[Fink 1981] Fink, M.; Folk, J. gamma-Glutamylamine cyclotransferase - an enzyme involved in the catabolism of epsilon-(gamma-glutamyl)lysine and other gamma-glutamylamines (1981), Mol. Cell. Biochem., 38, 59-67 .
[Fink 1980] Fink, M.L.; Chung, S.I.; Folk, J.E. gamma-Glutamylamine cyclotransferase specificity toward epsilon-(L-gamma-glutamyl)-L-lysine and related compounds (1980), Proc. Natl. Acad. Sci. USA, 77, 4564-4568 .